iECW_1372: Pyruvate Metabolism
Organism: Escherichia coli W
11 reactions and 32 genes.

- Acetate + ATP <-> Acetyl phosphate + ADP in the cytosol. Acetate kinase (EC 2.7.2.15, 2.7.2.1), encoded by tdcD [ECW_m3384] or ackA [ECW_m2485] or purT [ECW_m2023].
- Acetyl-CoA + Phosphate <-> Acetyl phosphate + CoA in the cytosol. Phosphotransacetylase (EC 2.3.1.8), encoded by pta [ECW_m2486] or eutD [ECW_m2677].
- Acetate + ATP + CoA -> Acetyl-CoA + AMP + Diphosphate in the cytosol. Acetyl-CoA synthetase (EC 6.2.1.1), encoded by acs [ECW_m4435].
- Acetaldehyde + CoA + NAD+ <-> Acetyl-CoA + H+ + NADH in the cytosol. Acetaldehyde dehydrogenase (acetylating) (EC 1.2.1.10), encoded by mhpF [ECW_m0429] or adhE [ECW_m1331].
- CoA + 2 Flavodoxin semi oxidized + Pyruvate <-> Acetyl-CoA + CO2 + 2 Flavodoxin reduced + H+ in the cytosol. Pyruvate synthase, encoded by (fldA [ECW_m0737] and ydbK [ECW_m1511]) or (fldB [ECW_m3148] and ydbK [ECW_m1511]).
- Ethanol + NAD+ <-> Acetaldehyde + H+ + NADH in the cytosol. Alcohol dehydrogenase (ethanol) (EC 1.1.1.71, 1.1.1.1), encoded by adhP [ECW_m1606] or adhE [ECW_m1331] or frmA [ECW_m0434].
- D-Lactate + NAD+ <-> H+ + NADH + Pyruvate in the cytosol. D-lactate dehydrogenase (EC 1.1.1.28), encoded by dld [ECW_m2335] or ldhA [ECW_m1514].
- CoA + Pyruvate -> Acetyl-CoA + Formate in the cytosol. Pyruvate formate lyase (EC 2.3.1.54), encoded by (pflA [ECW_m1012] and pflB [ECW_m1013]) or (pflA [ECW_m1012] and tdcE [ECW_m3383]) or (pflD [ECW_m4307] and pflC [ECW_m4308]) or ((pflA [ECW_m1012] and pflB [ECW_m1013]) and yfiD [ECW_m2808]).
- Formate + H+ -> CO2 + Hydrogen in the cytosol. Formate-hydrogen lyase, encoded by fdhF [ECW_m4445] and hycG [ECW_m2920] and hycF [ECW_m2921] and hyfG [ECW_m2710] and hycD [ECW_m2923] and hycC [ECW_m2924] and hycB [ECW_m2925]. Closed in the default model.
- CoA + Flavodoxin (oxidized) - obsolete + H+ + Pyruvate -> Acetyl-CoA + CO2 + Flavodoxin (reduced) - obsolete in the cytosol. Pyruvate flavodoxin oxidoreductase (EC 1.2.7.-, 1.2.7.1), encoded by (ygfZ [ECW_m3151] and yohF [ECW_m2339]) or (fklB [ECW_m4571] and yohF [ECW_m2339]).
- H+ + Oxaloacetate -> CO2 + Pyruvate in the cytosol. Oxaloacetate decarboxylase (EC 4.1.1.3, 1.1.1.38, 1.1.1.40), encoded by eda [ECW_m2024].

Genes: mhpF, adhE, tdcD, ackA, purT, acs, adhP, frmA, fdhF, hycG, hycF, hyfG, hycD, hycC, hycB, dld, ldhA, eda, pflA, pflB, tdcE, pflD, pflC, yfiD, fldA, ydbK, fldB, pta, eutD, ygfZ, yohF, fklB